A KEGG ortholog group

Name of this ortholog: izumo sperm-egg fusion protein 4
KEGG ortholog K28953
Symbol: IZUMO4

## Genes in model organisms
* Homo sapiens (human): IZUMO4
